D-glucarate hydro-lyase
KEGG reaction R02752

## Equation
D-Glucarate <=> 5-Dehydro-4-deoxy-D-glucarate + H2O

## Compounds
  H2O (C00001, H2O)
  5-Dehydro-4-deoxy-D-glucarate (C00679, C6H8O7)
  D-Glucarate (C00818, C6H10O8)

## Substrate-product pairs
  5-Dehydro-4-deoxy-D-glucarate / D-Glucarate (RC00543)

## Pathways
  Ascorbate and aldarate metabolism (map00053)
  Metabolic pathways (map01100)

## Enzymes
  glucarate dehydratase (EC 4.2.1.40)

## Orthologs
  glucarate dehydratase (gudD, K01706): E. coli gudD

## Cross-references
  RHEA: 14576
